Curated chemical-gene interactions, Comparative Toxicogenomics Database
Organism: Rattus norvegicus

The compound results in increased expression of mRNA:
- Acta2, Adam8, Adamts12, Adamts2, Adamts8, Bdkrb2, Bex1, Cd24, Cilp, Col1a1, Col9a3, CPA, Epcam, Fbln1, Fermt1, Fndc1, Gpx2, Gpx3, Gpx8, Gstm3, Htra4, Igsf10, Il22ra1, Loxl1, Ltbp2, Mgp, Mmp2, Msln, Nts, Pdgfd, Prom1, Ptk7, Sema3a, Sema3e, Sfrp1, Smoc2, Sncg, Srpx2, Svep1, Tgfb3, Vegfd, Wnt5a (PMID 34740672)
- mt-Atp6, mt-Atp8, mt-Co1, mt-Co2, mt-Co3, Ezr, Msn, mt-Nd1, mt-Nd3, mt-Nd6, Vim (PMID 23342045)
- Slco1a5, Slco3a1, Slco6b1, Slco6d1 (PMID 22579952)
- Ina, Septin5, Snca (PMID 22430071)
- Itgb2, Sele (PMID 19360947)
- Ctnna1 (PMID 36657700)
- Vdac1 (PMID 31157505)

The compound results in increased expression of protein:
- Actg1, Alb, Capza2, Dpp3, Dync1i1, Gdi1, Hspa5, Ina, Lasp1, Mtus2, Myl2, Necab1, Ppp1r1b, Prdx2, Rpsa, Sema7a, Septin11, Septin5, Septin8, Snca, Sod1, Stip1, Tpi1, Tpm1, Trap1, Tufm (PMID 22430071)
- Acp5, Alpl, Ctnnb1, Mmp9, Nos2, Runx2, Sp7 (PMID 37467923)
- Casp3, Casp9, Cx3cl1, Gpt, Il18 (PMID 34740672)
- Bbc3, Cdkn1a, Tp53, Vdac1 (PMID 31157505)
- Itgb2, Sele (PMID 19360947)
- Bax (PMID 25410294)
- Ppp2r1a (PMID 22000993)
- Slco3a1 (PMID 22579952)

The compound results in decreased expression of protein:
- Aldh9a1, Atp6v1b2, Gfap, Golga3, Grb2, Pdia3, Pdxp, Ppp1cc, Septin11, Tmod2, Tuba1c, Tubb2b, Tubb4b, Uchl3 (PMID 22430071)
- Ccl11, Cxcl1, Cxcl2, Ifng, Il10, Il17a, Il2, Il4, Il6, Slco1b2, Vegfa (PMID 34740672)
- Bglap, Bmp2 (PMID 37467923)
- Ocln, Tjp1 (PMID 27758031)
- Bcl2 (PMID 25410294)
- Mdm2 (PMID 31157505)
- Muc2 (PMID 36657700)

The compound results in decreased expression of mRNA:
- Actn1, Arpc1a, Cttn, Enah, Muc2, Prkca, Ptk2, Pxn, Tln1, Vcl (PMID 36657700)
- Cat, Gsta1, Gsta2, Gsta5, Gstt2, Gstz1, Nox4 (PMID 34740672)
- Actb, Rdx, Stmn1 (PMID 23342045)
- H2bc1, Tnp2 (PMID 24025782)

The compound results in increased phosphorylation of protein:
- Hspb1, Mapk14, Mapt (PMID 22000993)
- Rps6kb1 (PMID 15342961)

The compound results in increased secretion of protein:
- Il17a, Il6, Tnf (PMID 37467923)

The compound results in increased activity of protein:
- Alpl (PMID 36657700)
- Gsr (PMID 25410294)

The compound results in increased cleavage of protein:
- Casp3, Parp1 (PMID 31157505)

The compound results in decreased secretion of protein:
- Il10 (PMID 37467923)

The compound results in increased expression of:
- Kit (PMID 24025782)

The compound results in increased localization of protein:
- Mapt (PMID 22000993)

The compound binds to protein:
- Ppp2ca (PMID 22000993)

The compound affects the expression of protein:
- Ppp2r2a (PMID 22000993)

The compound affects the expression of protein modified form:
- Tub (PMID 22000993)

The compound results in decreased acetylation of protein:
- Tub (PMID 22000993)

Interactions in context:
- [Dietary Fats co-treated with Cholesterol, Dietary co-treated with the compound] results in increased expression of ACTA2 mRNA (PMID 34740672)
- [Dietary Fats co-treated with Cholesterol, Dietary co-treated with the compound] results in increased expression of ACTA2 protein (PMID 34740672)
- pifithrin inhibits the reaction [the compound results in increased expression of BBC3 protein] (PMID 31157505)
- Buthionine Sulfoximine promotes the reaction [the compound results in decreased expression of BCL2 protein] (PMID 25410294)
- [the compound co-treated with Dietary Fats co-treated with Cholesterol, Dietary] results in decreased expression of BCL2 protein (PMID 34740672)
- [Dietary Fats co-treated with Cholesterol, Dietary co-treated with the compound] results in increased expression of BDKRB2 mRNA (PMID 34740672)
- [Dietary Fats co-treated with Cholesterol, Dietary co-treated with the compound] results in increased expression of BEX1 mRNA (PMID 34740672)
- [the compound co-treated with Dietary Fats co-treated with Cholesterol, Dietary] results in increased expression of BID protein (PMID 34740672)
- pifithrin inhibits the reaction [the compound results in increased cleavage of CASP3 protein] (PMID 31157505)
- [the compound co-treated with Dietary Fats co-treated with Cholesterol, Dietary] results in increased expression of CASP9 protein (PMID 34740672)
- [Dietary Fats co-treated with Cholesterol, Dietary co-treated with the compound] results in decreased expression of CCL11 protein (PMID 34740672)
- [Dietary Fats co-treated with Cholesterol, Dietary co-treated with the compound] results in increased expression of CCL5 protein (PMID 34740672)
- [Dietary Fats co-treated with Cholesterol, Dietary co-treated with the compound] results in increased expression of CD24 mRNA (PMID 34740672)
- pifithrin inhibits the reaction [the compound results in increased expression of CDKN1A protein] (PMID 31157505)
- [Dietary Fats co-treated with Cholesterol, Dietary co-treated with the compound] results in increased expression of CPA mRNA (PMID 34740672)
- [Dietary Fats co-treated with Cholesterol, Dietary co-treated with the compound] results in increased expression of CX3CL1 protein (PMID 34740672)
- [Dietary Fats co-treated with Cholesterol, Dietary co-treated with the compound] results in decreased expression of CXCL1 protein (PMID 34740672)
- [Dietary Fats co-treated with Cholesterol, Dietary co-treated with the compound] results in decreased expression of CXCL2 protein (PMID 34740672)
- [Dietary Fats co-treated with Cholesterol, Dietary co-treated with the compound] results in increased expression of CXCL5 protein (PMID 34740672)
- [Dietary Fats co-treated with Cholesterol, Dietary co-treated with the compound] results in decreased expression of DYRK4 mRNA (PMID 34740672)
- [Dietary Fats co-treated with Cholesterol, Dietary co-treated with the compound] results in increased expression of EPCAM mRNA (PMID 34740672)
- [Dietary Fats co-treated with Cholesterol, Dietary co-treated with the compound] results in increased expression of FERMT1 mRNA (PMID 34740672)
- [the compound co-treated with Buthionine Sulfoximine] results in increased activity of GSR protein (PMID 25410294)
- SB 203580 inhibits the reaction [the compound results in increased phosphorylation of HSPB1 protein] (PMID 22000993)
- [Dietary Fats co-treated with Cholesterol, Dietary co-treated with the compound] results in decreased expression of IFNG mRNA (PMID 34740672)
- [Dietary Fats co-treated with Cholesterol, Dietary co-treated with the compound] results in decreased expression of IFNG protein (PMID 34740672)
- [Dietary Fats co-treated with Cholesterol, Dietary co-treated with the compound] results in decreased expression of IL10 mRNA (PMID 34740672)
- [Dietary Fats co-treated with Cholesterol, Dietary co-treated with the compound] results in decreased expression of IL10 protein (PMID 34740672)
- [Dietary Fats co-treated with Cholesterol, Dietary co-treated with the compound] results in decreased expression of IL17A protein (PMID 34740672)
- [Dietary Fats co-treated with Cholesterol, Dietary co-treated with the compound] results in increased expression of IL18 protein (PMID 34740672)
- [Dietary Fats co-treated with Cholesterol, Dietary co-treated with the compound] results in decreased expression of IL1B protein (PMID 34740672)
- [Dietary Fats co-treated with Cholesterol, Dietary co-treated with the compound] results in decreased expression of IL2 protein (PMID 34740672)
- [Dietary Fats co-treated with Cholesterol, Dietary co-treated with the compound] results in increased expression of IL22RA1 mRNA (PMID 34740672)
- [Dietary Fats co-treated with Cholesterol, Dietary co-treated with the compound] results in decreased expression of IL4 protein (PMID 34740672)
- [Dietary Fats co-treated with Cholesterol, Dietary co-treated with the compound] results in decreased expression of IL6 protein (PMID 34740672)
- [Dietary Fats co-treated with Cholesterol, Dietary co-treated with the compound] results in increased expression of KITLG mRNA (PMID 34740672)
- the compound results in increased phosphorylation of and results in increased activity of MAPK14 protein (PMID 22000993)
- Acetylcysteine inhibits the reaction [the compound results in increased phosphorylation of MAPT protein] (PMID 24142891)
- Ascorbic Acid inhibits the reaction [the compound results in increased phosphorylation of MAPT protein] (PMID 24142891)
- SB 203580 inhibits the reaction [the compound results in increased localization of MAPT protein] (PMID 22000993)
- SB 203580 inhibits the reaction [the compound results in increased phosphorylation of MAPT protein] (PMID 22000993)
- [Dietary Fats co-treated with Cholesterol, Dietary co-treated with the compound] results in increased expression of MSLN mRNA (PMID 34740672)
- [Dietary Fats co-treated with Cholesterol, Dietary co-treated with the compound] results in increased expression of NTS mRNA (PMID 34740672)
- pifithrin inhibits the reaction [the compound results in increased cleavage of PARP1 protein] (PMID 31157505)
- [Dietary Fats co-treated with Cholesterol, Dietary co-treated with the compound] results in increased expression of PDGFD mRNA (PMID 34740672)
- [Dietary Fats co-treated with Cholesterol, Dietary co-treated with the compound] results in increased expression of PDPN mRNA (PMID 34740672)
- the compound results in increased phosphorylation of and results in decreased activity of PPP2CA protein (PMID 22000993)
- [Dietary Fats co-treated with Cholesterol, Dietary co-treated with the compound] results in increased expression of PROM1 mRNA (PMID 34740672)
- [Dietary Fats co-treated with Cholesterol, Dietary co-treated with the compound] results in increased expression of PTK7 mRNA (PMID 34740672)
- naringin inhibits the reaction [the compound results in increased phosphorylation of RPS6KB1 protein] (PMID 15342961)
- [Dietary Fats co-treated with Cholesterol, Dietary co-treated with the compound] results in increased expression of SEMA3A mRNA (PMID 34740672)
- [Dietary Fats co-treated with Cholesterol, Dietary co-treated with the compound] results in decreased expression of SLCO1B2 protein (PMID 34740672)
- [Dietary Fats co-treated with Cholesterol, Dietary co-treated with the compound] results in increased expression of SNCG mRNA (PMID 34740672)
- [Dietary Fats co-treated with Cholesterol, Dietary co-treated with the compound] results in increased expression of SRPX2 mRNA (PMID 34740672)
- [Dietary Fats co-treated with Cholesterol, Dietary co-treated with the compound] results in increased expression of TGFB3 mRNA (PMID 34740672)
- [the compound co-treated with Buthionine Sulfoximine] results in increased expression of TP53 protein (PMID 25410294)
- pifithrin inhibits the reaction [the compound results in increased expression of TP53 protein] (PMID 31157505)
- [Dietary Fats co-treated with Cholesterol, Dietary co-treated with the compound] results in decreased expression of VEGFA protein (PMID 34740672)
- [Dietary Fats co-treated with Cholesterol, Dietary co-treated with the compound] results in increased expression of VEGFD mRNA (PMID 34740672)

Effects on cell and tissue processes:
- the compound affects aerobic respiration, in Kidney, Mitochondria (PMID 17461434)
- the compound affects apoptotic process, in Testis, Cells (PMID 24025782)
- the compound results in increased apoptotic process, in Intestines, Cell Line (PMID 27758031)
- the compound results in increased apoptotic process, in Testis, Cells, Cultured (PMID 31157505)
- Cyclosporine inhibits the reaction [the compound results in increased apoptotic process], in Testis, Cells, Cultured (PMID 31157505)
- pifithrin inhibits the reaction [the compound results in increased apoptotic process], in Testis, Cells, Cultured (PMID 31157505)
- the compound results in decreased ATP biosynthetic process, in Kidney, Mitochondria (PMID 17461434)
- the compound results in decreased ATP hydrolysis activity, in Kidney, Mitochondria (PMID 17461434)
- the compound results in increased calcium-mediated signaling using intracellular calcium source, in Neutrophils, Cells, Cultured (PMID 19360947)
- the compound affects cell population proliferation, in Testis, Cells (PMID 24025782)
- the compound results in decreased cellular metabolic process, in Testis, Cells, Cultured (PMID 31157505)
- [Dietary Fats co-treated with Cholesterol, Dietary co-treated with the compound] affects cholesterol metabolic process, in Plasma (PMID 34740672)
- [[Dietary Fats co-treated with Cholesterol, Dietary co-treated with the compound] affects cholesterol metabolic process] which results in increased abundance of Cholesterol, in Plasma (PMID 34740672)
- the compound results in decreased cytochrome-c oxidase activity, in Kidney, Mitochondria (PMID 17461434)
- the compound results in increased detection of oxidative stress, in Hippocampus (PMID 22223477)
- the compound affects glucose metabolic process, in Plasma (PMID 34740672)
- [the compound affects glucose metabolic process] which results in decreased abundance of Glucose, in Plasma (PMID 34740672)
- the compound affects the reaction [[Cholesterol, Dietary co-treated with Dietary Fats] results in increased inflammatory response], in Liver (PMID 34740672)
- the compound results in increased inflammatory response, in Liver (PMID 34740672)
- Buthionine Sulfoximine promotes the reaction [the compound results in increased lipid oxidation], in Liver (PMID 25410294)
- the compound results in increased lipid oxidation, in Liver (PMID 25410294)
- the compound results in increased necrotic cell death, in Liver (PMID 34740672)
- [the compound results in decreased osteoblast development] which results in increased negative regulation of ossification, in Bone and Bones, Femur (PMID 37467923)
- the compound results in increased negative regulation of phosphoprotein phosphatase activity, in PC12 Cells (PMID 24142891)
- the compound results in increased negative regulation of triglyceride biosynthetic process, in Liver (PMID 36657700)
- the compound results in increased positive regulation of apoptotic process, in Bone and Bones, Femur (PMID 37467923)
- the compound results in increased positive regulation of bone resorption, in Serum (PMID 37467923)
- [the compound results in increased positive regulation of osteoclast differentiation] which results in increased positive regulation of bone resorption, in Bone and Bones, Femur (PMID 37467923)
- the compound results in increased positive regulation of hippocampal neuron apoptotic process, in CA1 Region, Hippocampal, Neurons (PMID 22430071)
- the compound results in increased positive regulation of leukocyte tethering or rolling, in Mesenteric Veins, Venules, Endothelium, Leukocytes (PMID 19360947)
- the compound promotes the reaction [N-Formylmethionine Leucyl-Phenylalanine results in increased positive regulation of neutrophil chemotaxis], in Neutrophils, Cells, Cultured (PMID 19360947)
- Buthionine Sulfoximine promotes the reaction [the compound affects positive regulation of NF-kappaB transcription factor activity], in Liver (PMID 25410294)
- the compound affects positive regulation of NF-kappaB transcription factor activity, in Liver (PMID 25410294)
- the compound results in increased positive regulation of osteoclast proliferation, in Bone and Bones, Femur (PMID 37467923)
- Acetylcysteine inhibits the reaction [the compound results in increased positive regulation of p38MAPK cascade], in PC12 Cells (PMID 24142891)
- Ascorbic Acid inhibits the reaction [the compound results in increased positive regulation of p38MAPK cascade], in PC12 Cells (PMID 24142891)
- the compound results in increased positive regulation of p38MAPK cascade, in PC12 Cells (PMID 24142891)
- Acetylcysteine inhibits the reaction [the compound results in increased positive regulation of reactive oxygen species biosynthetic process], in PC12 Cells (PMID 24142891)
- Ascorbic Acid inhibits the reaction [the compound results in increased positive regulation of reactive oxygen species biosynthetic process], in PC12 Cells (PMID 24142891)
- the compound results in increased positive regulation of reactive oxygen species biosynthetic process, in PC12 Cells (PMID 24142891)
- [the compound results in increased positive regulation of reactive oxygen species biosynthetic process] which results in increased abundance of Reactive Oxygen Species, in Neutrophils, Cells, Cultured (PMID 18405933)
- the compound results in decreased protein serine/threonine phosphatase activity, in Intestines, Cell Line (PMID 27758031)
- the compound affects regulation of cytoskeleton organization, in PC12 Cells (PMID 24142891)
- the compound affects regulation of glutathione peroxidase activity, in Liver (PMID 25410294)
- [the compound co-treated with Buthionine Sulfoximine] affects regulation of glutathione peroxidase activity, in Liver (PMID 25410294)
- the compound affects regulation of mitochondrial membrane potential, in Kidney, Mitochondria (PMID 17461434)
- the compound affects regulation of mitochondrial membrane potential, in Testis, Cells, Cultured, Mitochondria (PMID 31157505)
- Cyclosporine inhibits the reaction [the compound affects regulation of mitochondrial membrane potential], in Testis, Cells, Cultured, Mitochondria (PMID 31157505)
- pifithrin inhibits the reaction [the compound affects regulation of mitochondrial membrane potential], in Testis, Cells, Cultured, Mitochondria (PMID 31157505)
- the compound results in increased release of cytochrome c from mitochondria, in Testis, Cells, Cultured, Cytoplasm (PMID 31157505)
- pifithrin inhibits the reaction [the compound results in increased release of cytochrome c from mitochondria], in Testis, Cells, Cultured, Cytoplasm (PMID 31157505)
- the compound results in decreased succinate dehydrogenase (ubiquinone) activity, in Kidney, Mitochondria (PMID 17461434)
- [Dietary Fats co-treated with Cholesterol, Dietary co-treated with the compound] affects triglyceride metabolic process, in Plasma (PMID 34740672)
- [[Dietary Fats co-treated with Cholesterol, Dietary co-treated with the compound] affects triglyceride metabolic process] which results in increased abundance of Triglycerides, in Plasma (PMID 34740672)
- the compound results in decreased ubiquinol-cytochrome-c reductase activity, in Kidney, Mitochondria (PMID 17461434)

Compound: cyanoginosin LR (MeSH C057862)
